4-(1-methyl-2-delta1-pyrrolidinyl)-3-oxobutanoate (cpd47520) in ModelSEED biochemistry

formula C9H13NO3, charge 0, mass 183.207; SMILES C[N+]1=CCCC1CC(=O)CC(=O)[O-]; InChIKey JZTVPFGKBUWSDJ-UHFFFAOYSA-N

MetaCyc CPD-25213

Consumed in:
- H2O + 4-(1-methyl-2-delta1-pyrrolidinyl)-3-oxobutanoate => 4-[1-methyl-2-(5-hydroxy)pyrrolidinyl]-3-oxobutanoate (rxn59519)
- H+ + 4-(1-methyl-2-delta1-pyrrolidinyl)-3-oxobutanoate <=> CO2 + Tropinone (rxn60125)